Reaction: D-ribose aldose-ketose-isomerase
KEGG reaction R01081

Equation:
D-Ribose <=> D-Ribulose

Compounds:
- D-Ribose (C00121, C5H10O5)
- D-Ribulose (C00309, C5H10O5)

Substrate-product pairs:
- D-Ribose / D-Ribulose (RC00442)

Enzymes:
- ribose isomerase (EC 5.3.1.20)

Cross-references:
- RHEA: 20799
